Caption: Differences in metabolic pathways for production of ethanol and energy supply with glucose, xylose and mixed sugars fermentation. Ethanol, aromatic acids and ribotides are synthesized from glucose (blue lines), xylose (red lines), or both glucose and xylose (purple lines) on glucose fermentation (a), xylose fermentation (b), and glucose/xylose co-fermentation (c) via the glycolytic pathway and pentose phosphate pathway
Paper: Systematic optimization of gene expression of pentose phosphate pathway enhances ethanol production from a glucose/xylose mixed medium in a recombinant Saccharomyces cerevisiae. Yosuke Kobayashi, et al. AMB Express. 2018;8:139. PMC6111014, F5
Pathway figure: Differences in metabolic pathways for production of ethanol and energy supply with glucose, xylose and mixed sugars fermentation
